Pathway figure: Plastidial isoprenoid biosynthesis pathway detailing the level of co-expression that PSY shares with individual interrelated isoprenoid biosynthesis pathway genes
Paper: A transcriptional analysis of carotenoid, chlorophyll and plastidial isoprenoid biosynthesis genes during development and osmotic stress responses in Arabidopsis thaliana. Stuart Meier, et al. BMC Syst Biol. 2011;5:77-77. PMC3123201, F1
Possible Homo sapiens genes, matched automatically to the figure's text: SEPHS2, SLC26A4, PORCN, HM13, ETFA, GGPS1, MET, MAP2K2, MAP2K1, ALAD, GATA3

Caption: Diagram of the plastidial isoprenoid biosynthesis pathway detailing the level of co-expression that PSY shares with individual interrelated isoprenoid biosynthesis pathway genes. The pathways represented include the Calvin Cycle, MEP, Carotenoid, Chlorophyll, Phylloqinone, Plastoquinone, ABA and Gibberellins and are collectively referred to as the PSY-correlated isoprenoid interrelated genes (PSY-CIIG). Reaction substrates and products are represented in bold black letters while genes that encode pathway enzymes are in black italic letters. Numbers in red parentheses represent expression correlation r-values and numbers in square brackets indicate the number of paralog genes that are annotated to encode the respective enzymes. All r-values > 0.5 had p-values and e-values <1.0-15. Non-significant r-values are indicated as n.s. Only the highest correlated member of the paralog gene family and those that have a co-expression value > 0.6 are listed. See Additional File for list of corresponding gene IDs, details of statistics for individual genes and an extended list including additional paralog gene family members.
